BET1: innate immunity interactions
Curated in InnateDB. Organism: Homo sapiens.

- BET1 interacts with POLR2F (transcriptional regulation; BET1 dna). chromatin immunoprecipitation assay, lymphocyte, Burkitt lymphoma cell line, PMID 23994473
- USHBP1 interacts with BET1 (physical association). pull down, T cell, embryonic kidney cell line, PMID 16189514; affinity chromatography technology, PMID 16189514